One subsystem of Ankrah2021 - Genome scale metabolic model of Drosophila gut microbe Acetobacter tropicalis (BioModels MODEL2002040004), a genome-scale metabolic model of Acetobacter tropicalis: 2 reactions and 6 genes.

1. Choline dehydrogenase, EC 1.1.1.1
   Choline + Nicotinamide adenine dinucleotide -> Betaine aldehyde + H+ + Nicotinamide adenine dinucleotide - reduced  (cytoplasm)
   Genes: AtDm6_3194 or AtDm6_1153 or AtDm6_0318 or AtDm6_1541 or AtDm6_0021

2. Glycine oxidase, EC 1.4.3.19
   Glycine + H2O + O2 -> Glyoxylate + Hydrogen peroxide + Ammonium  (cytoplasm)
   Genes: AtDm6_2896

Genes: AtDm6_3194, AtDm6_1153, AtDm6_0318, AtDm6_1541, AtDm6_0021, AtDm6_2896

Subsystem: Glycine, serine and threonine metabolis